echinomycin and triostin A biosynthesis (MetaCyc pathway; reactions matched in BKMS-react)

-  (EC 1.8.3): triostin A dithiol + dioxygen = triostin A + hydrogen peroxide
   note: natural substrates
   ids: MetaCyc RXN-17156
-  (EC 6.3.2): S-adenosyl-L-methionine + quinoxaline-2-carboxyl-D-seryl-L-alanyl-[non-ribosomal peptide synthase] + L-cysteine + L-valine + ATP = triostin A dithiol + non-ribosomal peptide synthase + AMP + diphosphate + H+ + S-adenosyl-L-homocysteine
   note: natural substrates, generic, protein
   ids: MetaCyc RXN-17157
-  (EC 2.1.1): S-adenosyl-L-methionine + triostin A = S-adenosyl-L-homocysteine + echinomycin + H+
   note: natural substrates
   ids: MetaCyc RXN-17166
-  (EC 6.3.2): quinoxaline-2-carboxyl-[aryl-carrier protein] + L-serine + L-alanine + non-ribosomal peptide synthase + ATP = quinoxaline-2-carboxyl-D-seryl-L-alanyl-[non-ribosomal peptide synthase] + aryl-carrier protein + AMP + diphosphate + H+
   note: natural substrates, generic, protein
   ids: MetaCyc RXN-17159
-  (EC 2.7.7): quinoxaline-2-carboxylate + ATP + H+ = quinoxaline-2-carboxyl adenylate + diphosphate
   note: natural substrates
   ids: MetaCyc RXN-17160
-  (EC 2.3.1): quinoxaline-2-carboxyl adenylate + aryl-carrier protein = quinoxaline-2-carboxyl-[aryl-carrier protein] + AMP + H+
   note: natural substrates, generic, protein
   ids: MetaCyc RXN-17155
Gene names in square brackets are Swiss-Prot proteins with that EC number.